Tetrahydrofolate interconversion in Glaesserella parasuis serovar 5 (strain SH0165) (Haemophilus parasuis)

Class: One-carbon metabolism

Member: Bifunctional protein FolD, gene folD (HAPS_1144), UniProt B8F605, EC 1.5.1.5, 3.5.4.9
  (6R)-5,10-methylene-5,6,7,8-tetrahydrofolate + NADP(+) = (6R)-5,10-methenyltetrahydrofolate + NADPH [RHEA:22812]
  (6R)-5,10-methenyltetrahydrofolate + H2O = (6R)-10-formyltetrahydrofolate + H(+) [RHEA:23700]
  Evidence for the pathway: by sequence model
Member: Serine hydroxymethyltransferase, gene glyA (HAPS_0379), UniProt B8F407, EC 2.1.2.1
  (6R)-5,10-methylene-5,6,7,8-tetrahydrofolate + glycine + H2O = (6S)-5,6,7,8-tetrahydrofolate + L-serine [RHEA:15481]
  Cofactors: pyridoxal 5'-phosphate
  Location: Cytoplasm
  Function: Catalyzes the reversible interconversion of serine and glycine with tetrahydrofolate (THF) serving as the one-carbon carrier. This reaction serves as the major source of one-carbon groups required for the biosynthesis of purines, thymidylate, methionine, and other important biomolecules. Also exhibits THF-independent aldolase activity toward beta-hydroxyamino acids, producing glycine and aldehydes, via a retro-aldol mechanism.
  Evidence for the pathway: by sequence model
